Automatic matches of the figure's words to Homo sapiens gene names (unchecked): SSB, RAD51, DMC1

Caption: a | The canonical homologous recombination pathway begins with formation of a double-strand break (DSB). b | DSB formation is followed by end-processing reactions in which the 5′ single-stranded DNA (ssDNA) ends that flank DSBs are resected to expose 3′ ssDNA ends. c | These ends are quickly bound by ssDNA-binding proteins — single-stranded DNA-binding protein (SSB) in bacteria or replication protein A (RPA) in eukaryotes — that protect the ssDNA from degradation and remove any secondary structure. d | Mediator proteins (such as the Escherichia coli RecFOR proteins, Saccharomyces cerevisiae DNA repair and recombination protein Rad52 or human breast cancer type 2 susceptibility protein (BRCA2); not depicted) then stimulate the replacement of ssDNA-binding proteins with recombinases from the highly conserved RAD51/RecA family of DNA recombinases, which are all ATP-dependent DNA-binding proteins that form extended helical filaments on DNA. These filaments are referred to as presynaptic complexes, and they catalyse all the key DNA transactions that occur during the early stages of recombination. e | The presynaptic filament first performs a homology search to locate a donor double-stranded DNA (dsDNA) molecule with sequence homology to the presynaptic ssDNA. Once a homologous donor has been identified, the presynaptic complex catalyses strand invasion, which results in the formation of a D-loop intermediate whereby the presynaptic ssDNA is paired with the homologous donor DNA. f | The 3′ end of the invading ssDNA strand within the D-loop then serves as a primer for DNA polymerases to begin copying information from the donor template to complete repair of the damaged DNA through either the double-strand break repair (DSBR) pathway or the synthesis-dependent strand annealing (SDSA) pathway. During DSBR, both of the 3′ overhangs from the processed DSB are paired with the donor DNA, and subsequent ligation of the newly replicated ends results in the formation of a double Holliday junction. Resolution of the double Holliday junction by cleavage of the DNA strands can yield either crossover products (as depicted) or non-crossover products (not shown). During SDSA, only one of the 3′ overhangs is paired with the donor DNA, and the second end is thought to remain unpaired. The 3′ invading end is used as a primer for DNA replication. The newly synthesized strand is then displaced from the donor DNA and annealed to the complementary 3′ overhang from the other end of the processed DSB. Flap removal and ligation restores the broken DNA, producing only non-crossover products. We refer readers to several reviews for more detailed descriptions of each of these reaction steps,,,,. DMC1, meiotic recombination protein DMC1/LIM15 homologue.
Paper: A change of view: homologous recombination at single-molecule resolution. Kyle Kaniecki, et al. Nat Rev Genet. ;19(4):191-207. PMC5866458, F1
Pathway figure: A change of view: homologous recombination at single-molecule resolution
